Text mining of the figure suggests these Homo sapiens genes: MFAP1, CAMP

Caption: Comparative analysis of purine metabolites in rd10 vs. wild type (WT) mice. A selected region of the purine pathway from the Kyoto Encyclopedia of Genes and Genomes (KEGG) database (http://www.genome.jp/kegg/) demonstrated increases in purines in rd10 mice reared in cyclic light and light-adapted (A) and reared in the dark (B) compared to WT mice. Compounds in bold and red lettering represent metabolites whose fold difference was significant with a VIP ≥ 1. The values in parentheses represent fold differences for rd10/WT from . #1, adenylosuccinate lyase.
Paper: Broad Spectrum Metabolomics for Detection of Abnormal Metabolic Pathways in a Mouse Model for Retinitis Pigmentosa. Ellen R. Weiss, et al. Exp Eye Res. ;184:135-145. PMC6570542, F6
Pathway figure: Comparative analysis of purine metabolites in rd10 vs
